Immune Evasion of G-CSF and GM-CSF in Lung Cancer
Immune Evasion of G-CSF and GM-CSF in Lung Cancer. Yeonhee Park, et al. Tuberc Respir Dis (Seoul). 2024 Jan;87(1):22-30. PMC10758314, F2

Illustration of the immune evasion mechanism by which granulocyte-macrophage colony-stimulating factor (GM-CSF) increases programmed death-ligand 1 (PD-L1) expression on macrophage through the Janus kinase/signal transducer and activator of transcription (JAK-STAT3) signaling pathway in lung adenocarcinoma. PD-L1 upregulation causes immune suppression by inhibiting T cell activation in a programmed cell death-1 (PD-1)-dependent manner. In addition, PD-L1 promotes cancer cell proliferation, metastasis, and epithelial-mesenchymal transition. This figure highlights the potential therapeutic use of the JAK-STAT3-PD-L1 axis in lung adenocarcinoma. EMT: epithelial-mesenchymal transition.

Possible Homo sapiens genes, matched automatically to the figure's text: JAK1, JAK2, JAK3, TYK2, STAT3, CD274, ITK, SLC22A3, CSF2, PDCD1, RPL17
